TM7SF2: innate immunity interactions
Curated in InnateDB. Organism: Homo sapiens.

- EED interacts with TM7SF2 (physical association). anti bait coimmunoprecipitation, epithelial cell, prostate gland, PMID 24457600; affinity chromatography technology, PMID 24457600